Egr1: innate immunity interactions
Curated in InnateDB. Organism: Mus musculus.

Egr1 physically associates with Il13 promoter (physical association; Il13 DNA). chromatin immunoprecipitation assay, mast cell, bone marrow cell, PMID 21841136
Egr1 physically associates with Il4 promoter (physical association; Il4 DNA). chromatin immunoprecipitation assay, mast cell, bone marrow cell, PMID 21841136
Egr1 physically associates with Tnf promoter (physical association; Tnf DNA). chromatin immunoprecipitation assay, mast cell, bone marrow cell, PMID 21841136